AMDHD2 (Homo sapiens): relations recorded in Comparative Toxicogenomics Database
This database curates links between chemicals and genes. Its gene-to-gene pairs are inferred by rule, often only because both genes are linked to the same chemical, so the cited papers may not show a direct effect.

AMDHD2 is affected by 2,2',4,4'-Tetrabromodiphenyl ether [PMID 31675489]; 2,4-dibromophenyl 2,4,6-tribromophenyl ether [PMID 31675489]; 4,4'-sulfonyldiphenol [PMID 31601247]; Arsenic [PMID 25304211]; Bisphenol B [PMID 34186270]; CGP 52608 [PMID 28238834]; acrolein [PMID 32699268]; acrylamide [PMID 32763439]; alpha-pinene [PMID 32699268]; aristolochic acid A [PMID 33212167]; azoxystrobin [PMID 33512557]; benzene [PMID 19162166]; benzo[a]pyrene [PMID 27901495]; benzo[e]pyrene [PMID 30157460]; bisphenol A [PMID 27685785, 29275510, 31675489]; bisphenol F [PMID 34186270]; butanal [PMID 26079696]; cadmium atom [PMID 24376830]; cisplatin [PMID 27392435]; copper(II) sulfate [PMID 19549813]; deguelin [PMID 33512557]; doxorubicin [PMID 29803840]; methapyrilene [PMID 30157460]; ozone [PMID 32699268, 35430440]; picoxystrobin [PMID 33512557].
AMDHD2 is affected by pyrimidifen [PMID 33512557]; rotenone [PMID 33512557]; sodium arsenite [PMID 29361514, 34032870]; urethane [PMID 28818685]; valproic acid [PMID 28001369, 29154799]; volatile organic compound [PMID 32699268].
AMDHD2 is in a complex with RORA.